MNXR188237: 2-hydroxyphytanoyl-CoA lyase

Reaction: 2-Hydroxyphytanoyl-CoA (MNXM1104772) = 2,6,10,14-tetramethylpentadecanal (MNXM1947) + 4 H(+) (MNXM1) + formyl-CoA (MNXM738242)
Mass and charge balanced.
Compounds:
- 2-Hydroxyphytanoyl-CoA (MNXM1104772; keggC:C07343), C41H74N7O18P3S, charge 0, SMILES CC(C)CCC[C@@H](C)CCC[C@@H](C)CCC[C@H](C)C(O)C(=O)SCCNC(=O)CCNC(=O)[C@H](O)C(C)(C)COP(=O)(O)OP(=O)(O)OC[C@H]1O[C@@H](N2C=NC3=C2N=CN=C3N)[C@H](O)[C@@H]1OP(=O)(O)O
- 2,6,10,14-tetramethylpentadecanal (MNXM1947; chebi:49189), C19H38O, charge 0, SMILES CC(C)CCCC(C)CCCC(C)CCCC(C)C=O
- H(+) (MNXM1; mnx:PROTON), H, charge 1, SMILES [H+]
- formyl-CoA (MNXM738242; chebi:57376), C22H32N7O17P3S, charge -4, SMILES CC(C)(COP(=O)([O-])OP(=O)([O-])OC[C@H]1O[C@@H](N2C=NC3=C2N=CN=C3N)[C@H](O)[C@@H]1OP(=O)([O-])[O-])[C@@H](O)C(=O)NCCC(=O)NCCSC=O
EC numbers: 4.1.2; 4.1.2.63 (2-hydroxyacyl-CoA lyase)

The same reaction in each source database:
- BiGG HPCLx (2-hydroxyphytanoyl-CoA lyase): Formyl-CoA(4-) + Pristanal c = 4 H+ + 2-Hydroxyphytanoyl-CoA
- BiGG HPCLx_1 (2-Hydroxyphytanoyl Coenzyme A Lyase): Formyl-CoA(4-) + Pristanal c = 2-Hydroxyphytanoyl-CoA
- MetaCyc RXN-14104: 2-hydroxyphytanoyl-CoA => pristanal + formyl-CoA
- Rhea 25355: 2-hydroxyphytanoyl-CoA = 2,6,10,14-tetramethylpentadecanal + formyl-CoA
- ModelSEED rxn41783: 2-Hydroxyphytanoyl-CoA = Formyl-CoA + 2,6,10,14-tetramethylpentadecanal
- VMH HPCLx: 2-hydroxyphytanoyl-CoA(4-) => formyl-CoA(4-) + pristanal
- VMH RE3072X: 3(S)-2-hydroxyphytanoyl-CoA => formyl-CoA(4-) + pristanal
